CXCL10: innate immunity interactions
Curated in InnateDB. Organism: Homo sapiens.

- CXCL10 directly interacts with CXCR3 (direct interaction; CXCR3 DNA). competition binding, pre-B cell, PMID 12571234
- CXCL10 physically associates with CXCR3 (physical association; CXCR3 DNA). competition binding, endothelial cell, mammary gland, PMID 12782716